Organism: Bordetella avium (strain 197N)

Sub-pathway: ADP-L-glycero-beta-D-manno-heptose from D-glycero-beta-D-manno-heptose 7-phosphate
Step 4 of 4: ADP-L-glycero-D-manno-heptose-6-epimerase, gene hldD (BAV1359), UniProt Q2L2R8, EC 5.1.3.20
  ADP-D-glycero-beta-D-manno-heptose = ADP-L-glycero-beta-D-manno-heptose [RHEA:17577]
  Cofactors: NADP(+)
  Evidence for the pathway: by sequence model

Pathway: ADP-L-glycero-beta-D-manno-heptose biosynthesis (nucleotide-sugar biosynthesis) in Bordetella avium (strain 197N).
